Organism: Bacillus subtilis subsp. subtilis str. 168
Source: Abasy Atlas

Activated targets (4):
- sipW (BSU24630), signal peptidase I W: weak evidence
- tasA (BSU24620), spore coat protein N: weak evidence
- yqxM (BSU24640), hypothetical protein: weak evidence
- yuaB (BSU31080), hypothetical protein: weak evidence

Repressed targets (4):
- lutP (BSU34190), L-lactate permease: weak evidence
- lutA (BSU34050), iron-sulfur oxidase subunit used in L-lactate utilization: weak evidence
- lutC (BSU34030), component of an iron-sulfur oxidase for L-lactate utilization: weak evidence
- lutB (BSU34040), component of an iron-sulfur oxidase linked to L-lactate utilization: weak evidence

Regulon: lutR regulon
Regulator gene: BSU34180, L-lactate utilization global transcriptional regulator (GntR family)
